GProX Pathway Analysis of the Cellular Response to EGF Stimulation
GProX, a User-Friendly Platform for Bioinformatics Analysis and Visualization of Quantitative Proteomics Data. Kristoffer T. G. Rigbolt, et al. Mol Cell Proteomics. 2011 Aug;10(8):O110.007450. PMC3149098, Fig. 6

GProX Pathway Analysis of the Cellular Response to EGF Stimulation. The regulation after 30 min stimulation with EGF was mapped to the ErbB KEGG signaling pathway. Nodes corresponding to proteins identified in the example data are color-coded according to regulation so up-regulated proteins are colored in shades of red, down-regulated proteins are colored in shades of blue and not regulated proteins are gray. This analysis illustrate that after 30 min of EGF stimulation the proteins upstream in the pathway have returned to the control state or are down-regulated while downstream effector proteins remain up-regulated.

Automatic matches of the figure's words to Homo sapiens gene names (unchecked): MCAM, AR, BTC, MAFK, PIR
